MarR family transcriptional regulator, teicoplanin-associated locus regulator
KEGG ortholog K21454
Symbol: tcaR
